OptFlux repository model iLC915: Transport plasma membrane
Organism: Komagataella phaffii GS115
3 reactions.

- Biomass [cytoplasm] -> Biomass [extracellular]. Growth, no gene assigned.
- (R)-Lactate_C3H6O3 [extracellular] -> (R)-Lactate_C3H6O3 [cytoplasm]. (R)-Lactate permease, no gene assigned.
- Nitrate_HNO3 [extracellular] -> Nitrate_HNO3 [cytoplasm]. Nitrate permease, no gene assigned.